Relations of Homo sapiens SLC30A2 in HumanCyc, through Pathway Commons
These relations were computed from reaction records, so a cited paper may support only one of the underlying steps.

SLC30A2 controls transport of the chemical zinc(2+) [PMID 8617223, 8962159].